# 7-Oxodeoxycholate
KEGG compound C04643
Also called: 7-Ketocholate; 3alpha,12alpha-Dihydroxy-7-oxo-5beta-cholanoate; 3alpha,12alpha-Dihydroxy-7-oxo-5beta-cholan-24-oate

Properties
Formula: C24H38O5
Exact mass: 406.2719
Mol weight: 406.55

Reactions
Cholic acid + NAD+ <=> 7-Oxodeoxycholate + NADH + H+ (R02792, EC 1.1.1.159)

Classification
Lipids > ST  Sterol lipids > ST04 Bile acids and derivatives > ST0401 C24 bile acids, alcohols, and derivatives

Cross-references
PubChem: 7232
ChEBI: 16390
LIPIDMAPS: LMST04010184
J-GLOBAL: J324.812G
